Caption: Inherited metabolic disease caused by pentose phosphate pathway (PPP) deficiencies, including two glycolytic enzymopathies with effects on the PPP. PPP enzymopathies are caused either by complete or partial deficiency of PPP and glycolytic enzymes. Abbreviations are defined in , H6PDH, hexose 6-phosphate dehydrogenase.
Paper: The return of metabolism: biochemistry and physiology of the pentose phosphate pathway. Anna Stincone, et al. Biol Rev Camb Philos Soc. 2015 Aug;90(3):927-963. PMC4470864, F4
Pathway figure: Inherited metabolic disease caused by pentose phosphate pathway (PPP) deficiencies, including two glycolytic enzymopathies with effects on the PPP
